Pathway figure: MSCs can release IL-10 to reduce lung inflammation, promote macrophage polarization toward the M2 phenotype, and mitigate fibrosis progression
Paper: Mesenchymal stem cells and derived extracellular vesicles in major respiratory diseases: from multifaceted molecular mechanisms to clinical perspectives. Ang Li, et al. Front Cell Dev Biol. 2026 Jun 01;14(NA). PMC13265525, F4
Possible Homo sapiens genes, matched automatically to the figure's text: MSC, FOXM1, WNT8B, CAT, BMP2, SPRED2, NLRP3, AKT1, RUNX1, TWIST1

Caption: MSCs can release IL-10 to reduce lung inflammation, promote macrophage polarization toward the M2 phenotype, and mitigate fibrosis progression. By increasing SOD and CAT levels, MSCs can reduce intracellular ROS levels. Exosomal miR-466f-3 counteracts EMT by inhibiting the AKT/GSK3 pathway via c-MET. miR-218 inhibits the endothelial-to-mesenchymal transition through epigenetic regulation of BMP2 in pulmonary fibrosis. Extracellular vesicles carrying microRNA-30 reduce the Runx1/Spred2 axis, thereby preventing pulmonary fibrosis. Studies also verify that extracellular vesicles decelerate lung inflammation progression via the NF kappaB/NLRP3 signaling pathway. Recent studies have revealed that mesenchymal stem cells primarily play a part in pulmonary fibrosis through specific signaling pathways. The process of alveolar epithelial regeneration in pulmonary fibrosis is hindered by Hippo signaling. Hypoxia intensifies the fibrosis in IPF mesenchymal progenitor cells via the lactate/GPR81/HIF1 pathway. Mesenchymal stem cells residing in aged lungs are responsible for inducing pulmonary fibrosis via the FGF-4/FOXM1 axis. In radiation-induced pulmonary fibrosis, DNA-PKcs/AKT1 inhibits the epithelial-mesenchymal transition by promoting ubiquitination and degradation of Twist1. By inhibiting the TGF-β/SMAD pathway, mesenchymal stem cells can reversibly transform myofibroblasts into fibroblast-like cells. Wnt8b regulates myofibroblast differentiation in lung mesenchymal stem cells by activating the Wnt/β-catenin signaling pathway in pulmonary fibrosis
